Pathway figure: Estrogen-Related Receptor A: A Significant Regulator and Promising Target in Bone Homeostasis and Bone Metastasis
Paper: Estrogen-Related Receptor α: A Significant Regulator and Promising Target in Bone Homeostasis and Bone Metastasis. Chun Feng, et al. Molecules. 2022 Jul;27(13):3976. PMC9268386, F2
Candidate Homo sapiens genes, from OCR of the figure and alias matching: MMP13, TANK, SENP6, RNF216, IFNG, STAT1, MYC

Caption: The regulatory mechanism of ERRα in the function of bone associated cells and bone metabolism. On the one hand, ERRα impacts osteoblast development and metabolism by upregulating BSP/ALP/OPN, Gls-mediated glutamine anaplerosis and inhibiting PPARγ/aP2, which ultimately results in the differentiation and proliferation of osteoblasts. On the other hand, ERRα interacts with PGC-1β to promote osteoclast formation, adhesion, and migration through regulating the expression of OPN and integrin β3, mitochondrial metabolism and oxidative processes in a synergistic manner. In the cartilage, upregulation of SOX-9 induced by ERRα promotes chondrocyte proliferation, while ERRα expression could be activated through the PGE2/cAMP/PKA signaling pathway in response to IL-1β stimulation, the receptor modulated the synthesis of MMP-13 and caused osteoarthritis. Elevated iNOS or cytokines including IFN-γ and TNF-γ could activate M1 macrophages to release IL-1β, this positive feedback loop might lead to cartilage erosion and osteoarthritis. However, the interactive modulation between ERRα and macrophages in the cartilages is still unclear.
